Text mining of the figure suggests these Homo sapiens genes: TPH2, TPH1, MAOA, SLC6A4

Caption: Schematic overview of the effects of (interacting) gestational factors on 5-HT levels during the embryonic period. Gestational factors (i.e., maternal 5-HT-ergic genotype, 5-HT-related diets, stress exposure, 5-HT-ergic medication intake, and immune activation) decrease (top arrow blue, left) or increase (top arrow red, right) embryonic brain 5-HT levels. The gestational factors in the middle (purple) have been found to increase as well as decrease brain 5-HT levels in the embryo. Gestational factors do not only independently affect the embryonic brain 5-HT system but are also able to interact and thereby amplify or counteract each other’s impact on the embryonic brain 5-HT system. Maternal genotype is able to influence the effects of maternal diet composition, stress, and medication intake. The maternal immune system is activated by bacteria, viruses, and pre-eclampsia (blue dot) and is influenced by maternal stress and diet composition. Furthermore, the risk of pre-eclampsia is influenced by maternal medication intake and diet composition. Gestational factor influences on the embryonic brain 5-HT system are a consequence of changes in placenta-derived (maternal blood or placenta) and/or offspring’s raphe-produced (hindbrain) 5-HT content. Factors can influence maternal tryptophan levels, which influence tryptophan transfer to the embryo and placental 5-HT synthesis (green arrows). In turn, placental 5-HT synthesis alterations influence the transfer of 5-HT to the embryo (yellow arrows). Maternal 5-HT levels can influence placental 5-HT levels and transfer to the embryo as well (orange arrows). It should be mentioned that the placenta also express MAOA and the 5-HT2A receptor, which can breakdown the supplied/synthesized 5-HT and affect the placental structure and function, respectively. Gestational factors can influence the placental 5-HT system by targeting TPH1/2, MAOA, 5-HTT, and/or the 5-HT2A receptor. Some of these factors also influence the embryonic brain 5-HT system. These direct effects are evident in the fore- and hindbrain and include fetal 5-HT-ergic genotype, the placental transfer from 5-HT-ergic medications, activation of the embryonic immune system, and alterations in the raphe-produced 5-HT content due to maternal stress (placental CORT transfer) and maternal diet. These factors can influence the maternal and placental pathway at multiple levels: altering maternal tryptophan and 5-HT levels, placental 5-HT synthesis, or the placental transfer from tryptophan and 5-HT to the fetus.
Paper: Gestational Factors throughout Fetal Neurodevelopment: The Serotonin Link. Sabrina I. Hanswijk, et al. Int J Mol Sci. 2020 Aug;21(16):5850. PMC7461571, Figure 2
Pathway figure: The effects of (interacting) gestational factors on 5-HT levels during the embryonic period
